Candidate Homo sapiens genes, from OCR of the figure and alias matching: KEAP1, DPP3, PALB2, BRCA1, BACH2, BACH1, GCLC, GCLM, GPX2, GPX8, CAT, GSR, BCL2, FTL, HMOX1, FTH1, NQO1, PGD, G6PD

Caption: Activation and regulation of the NRF2 signalling pathway. Under stress conditions, NRF2 is released from KEAP1 and translocates to the nucleus, where it interacts with cofactors and binds specific response elements (ARE) to regulate the transcription of its many target genes. ARE, Antioxidant Response Element; ATG5, Autophagy-related 5; BACH1/2, BTB and CNC homology 1/2; BCL2, B-cell lymphoma 2; BCRP, Breast cancer resistance protein; BRCA1, Breast cancer type 1; CAT, Catalase; CYP, Cytochrome p450; DPP3, Dipeptidyl peptidase 3; FTH1, Ferritin Heavy Chain 1; FTL, Ferritin light chain; FPN1, Ferroportin1; G6PD, Glucose-6-phosphate dehydrogenase; GCLC, Glutamate-cysteine ligase catalytic subunit; GCLM, Glutamate-cysteine ligase regulatory subunit; GPX2/8, Glutathione peroxidase 2/8; GSR, glutathione reductase; GST, glutathione S-transferase; HMOX1, Heme Oxygenase 1; IDH1, isocitrate dehydrogenase 1; MAO-A, monoamine oxidase A; ME1, malic enzyme 1; MRP1, Multidrug resistance protein 1; NQO1, NAD(P)H:quinone oxidoreductase 1; NF-κB, Nuclear factor kappa-light-chain-enhancer of activated B cells; p21, cyclin-dependent kinase inhibitor 1; p62, sequestosome 1; PALB2, Partner and localizer of BRCA2; PGAM5, Phosphoglycerate mutase 5; PGD, 6-phosphogluconate dehydrogenase; ROS, Reactive oxygen species; sMAF, small musculoaponeurotic fibrosarcoma; SOD, Superoxide dismutase; THXR, Thioredoxin reductase; UGT, UDP-glucuronosyltransferase; WTX, Wilms tumour gene on the X chromosome.
Paper: Normal and Pathological NRF2 Signalling in the Central Nervous System. Tony Heurtaux, et al. Antioxidants (Basel). 2022 Aug;11(8):1426. PMC9394413, F3
Pathway figure: Normal and Pathological NRF2 Signalling in the Central Nervous System
